Pathway: L-threonine biosynthesis
Organism: Saccharolobus islandicus (strain M.14.25 / Kamchatka #1) (Sulfolobus islandicus)

Class: Amino-acid biosynthesis

Sub-pathway: L-threonine from L-aspartate
Step 4 of 5: Homoserine kinase, gene thrB (M1425_0164), UniProt C3MU21, EC 2.7.1.39
  L-homoserine + ATP = O-phospho-L-homoserine + ADP + H(+) [RHEA:13985]
  Location: Cytoplasm
  Evidence for the pathway: by sequence model
